Pathway figure: BMP8A promotes survival and drug resistance via Nrf2/TRIM24 signaling pathway in clear cell renal cell carcinoma.
Paper: BMP8A promotes survival and drug resistance via Nrf2/TRIM24 signaling pathway in clear cell renal cell carcinoma. Yi‐peng Yu, et al. Cancer Sci. 2020 May;111(5):1555-1566. PMC7226287, F8
Possible Homo sapiens genes, matched automatically to the figure's text: BMP8A, KEAP1, TRIM24

Caption: Schematic diagram of the article
